Etnk2 (MGI:MGI:2443760)
Organism: Mus musculus
Type: Gene Ontology causal activity model

Annotated activities:
- Etnk2 acts causally upstream of or within in utero embryonic development [mutant phenotype: PMID 16861741]
- Etnk2 acts causally upstream of or within post-embryonic development [mutant phenotype: PMID 16861741]
- Etnk2 acts causally upstream of or within multicellular organism growth [mutant phenotype: PMID 16861741]
- Etnk2 acts causally upstream of or within phosphatidylethanolamine biosynthetic process (occurs in hepatocyte) [mutant phenotype: PMID 16861741]
- Etnk2 acts causally upstream of or within placenta development (results in development of placenta) [mutant phenotype: PMID 16861741]